Curated chemical-gene interactions, Comparative Toxicogenomics Database
Organism: organism not stated

The compound results in decreased activity of protein:
- EGFR (PMID 36641037)

Compound: Ginsenosides (MeSH D036145)
